Biotin biosynthesis in Sulfurihydrogenibium sp. (strain YO3AOP1)

Class: Cofactor biosynthesis

Sub-pathway: biotin from 7,8-diaminononanoate
Step 2 of 2: Biotin synthase, gene bioB (SYO3AOP1_0604), UniProt B2V8G9, EC 2.8.1.6
  (4R,5S)-dethiobiotin + (sulfur carrier)-SH + 2 reduced [2Fe-2S]-[ferredoxin] + 2 S-adenosyl-L-methionine = (sulfur carrier)-H + biotin + 2 5'-deoxyadenosine + 2 L-methionine + 2 oxidized [2Fe-2S]-[ferredoxin] [RHEA:22060]
  Cofactors: [4Fe-4S] cluster, [2Fe-2S] cluster
  Function: Catalyzes the conversion of dethiobiotin (DTB) to biotin by the insertion of a sulfur atom into dethiobiotin via a radical-based mechanism.
  Evidence for the pathway: by sequence model
